MNXR138943: 6-Lactoyl-5,6,7,8-tetrahydropterin:NADP+ 2-oxidoreductase Folate biosynthesis

Reaction: (6R)-6-lactoyl-5,6,7,8-tetrahydropterin + NADP(+) = H(+) + 6-pyruvoyl-5,6,7,8-tetrahydropterin + NADPH
Mass and charge balanced.
EC numbers: 1.1.1.153 (sepiapterin reductase (L-erythro-7,8-dihydrobiopterin forming)); 1.1.1.184 (carbonyl reductase (NADPH)); 1.1.1.21 (aldose reductase); 1.1.1.220 (6-pyruvoyltetrahydropterin 2'-reductase)

The same reaction in each source database:
- BiGG r0673 (6-Lactoyl-5,6,7,8-tetrahydropterin:NADP+ 2-oxidoreductase Folate biosynthesis): Nicotinamide adenine dinucleotide phosphate + 6-Lactoyl-5,6,7,8-tetrahydropterin = H+ + Nicotinamide adenine dinucleotide phosphate - reduced + 6-Pyruvoyl-5,6,7,8-tetrahydropterin
- KEGG R04285 (6-lactoyl-5,6,7,8-tetrahydropterin:NADP+ 2'-oxidoreductase): 6-Lactoyl-5,6,7,8-tetrahydropterin + NADP+ <=> 6-Pyruvoyltetrahydropterin + NADPH + H+
- MetaCyc 1.1.1.220-RXN: (6R)-6-lactoyl-5,6,7,8-tetrahydropterin + NADP+ <= (6R)-6-pyruvoyl-5,6,7,8-tetrahydropterin + NADPH + H+
- Rhea 11772: 6-lactoyl-5,6,7,8-tetrahydropterin + NADP(+) = 6-pyruvoyl-5,6,7,8-tetrahydropterin + NADPH + H(+)
- ModelSEED rxn02985 (6-Lactoyl-5,6,7,8-tetrahydropterin:NADP+ 2'-oxidoreductase; 6-lactoyl-5,6,7,8-tetrahydropterin:NADP+ 2'-oxidoreductase; 6-pyruvoyl tetrahydropterin (2'-oxo)reductase; 6-pyruvoyl-tetrahydropterin 2'-reductase; 6-pyruvoyltetrahydropterin 2'-reductase; 6-pyruvoyltetrahydropterin reductase; 6PPH4(2'-oxo) reductase; R04285; pyruvoyl-tetrahydropterin reductase): NADP + 6-Lactoyl-5,6,7,8-tetrahydropterin = NADPH + H+ + 6-Pyruvoyltetrahydropterin
- VMH r0673: h + Nicotinamide adenine dinucleotide phosphate - reduced + 6-pyruvoyl-5,6,7,8-tetrahydropterin => Nicotinamide adenine dinucleotide phosphate + 6-Lactoyl-5,6,7,8-tetrahydropterin
